Organism: Bacillus cereus ATCC 14579
Source: RegPrecise 3
Regulator type: Transcription factor
Regulation mode: repressor (activator)
Size: 4 genes in 4 operons
Method: comparative genomics reconstruction; positions are relative to the first gene's start codon

Regulated operons:
Operon ydfD
  Site: TCAACCAGTTATTTATCGGAAAAACCAACCA at -67 (score 0.3)
  ydfD (BC2680): Transcriptional regulator, GntR (GabR/MocR) family
Operon yisV
  Site: CCATCCATATGGTTGGGGAGGTTACCAACCA at -52 (score -1.3)
  yisV (BC1987): Transcriptional regulator, GntR (GabR/MocR) family
Operon ydfC
  Site: TGGTTGGTTTTTCCGATAAATAACTGGTTGA at -116 (score 6.6)
  ydfC (BC2681): Permease of the drug/metabolite transporter (DMT) superfamily
Operon yisU
  Site: TGGTTGGTAACCTCCCCAACCATATGGATGG at -94 (score 6.3)
  yisU (BC1986): Hypothetical efflux transporter, LysE family

Regulon: YdfD/YisV regulon
Biological process: Metabolite transport
Regulator family: GntR/MocR
Regulator locus tag: BC1987, BC2680
Regulog: YdfD/YisV - Bacillales
